Curated chemical-gene interactions, Comparative Toxicogenomics Database
Organism: Homo sapiens

The compound results in increased expression of mRNA:
- ATF4, DDIT3, HSPA5, PGF, VEGFA (PMID 38748041)
- MYH6, MYOG, TNNT1 (PMID 30074247)

The compound results in increased activity of protein:
- CASP8, CASP9 (PMID 38748041)
- TRPV1, TRPV2 (PMID 31096838)
- TRPA1 (PMID 30074247)

The compound results in increased expression of protein:
- DDIT3, TRIB3 (PMID 38748041)

The compound results in increased splicing of mRNA:
- FLT1, XBP1 (PMID 38748041)

The compound results in decreased phosphorylation of protein:
- AKT1 (PMID 38748041)

The compound results in decreased activity of protein:
- CYP2D6 (PMID 21821735)

The compound results in increased phosphorylation of protein:
- EIF2S1 (PMID 38748041)

Interactions in context:
- 4-methylumbelliferone 8-carbaldehyde inhibits the reaction [the compound results in increased activity of CASP8 protein] (PMID 38748041)
- [Acetylcysteine co-treated with the compound] results in increased activity of CASP8 protein (PMID 38748041)
- capsazepine inhibits the reaction [the compound results in increased activity of CASP8 protein] (PMID 38748041)
- GSK2656157 inhibits the reaction [the compound results in increased activity of CASP8 protein] (PMID 38748041)
- 4-methylumbelliferone 8-carbaldehyde inhibits the reaction [the compound results in increased activity of CASP9 protein] (PMID 38748041)
- Acetylcysteine inhibits the reaction [the compound results in increased activity of CASP9 protein] (PMID 38748041)
- capsazepine inhibits the reaction [the compound results in increased activity of CASP9 protein] (PMID 38748041)
- GSK2656157 inhibits the reaction [the compound results in increased activity of CASP9 protein] (PMID 38748041)
- [capsazepine co-treated with the compound] results in increased expression of DDIT3 mRNA (PMID 38748041)
- [capsazepine co-treated with the compound] results in increased phosphorylation of EIF2S1 protein (PMID 38748041)
- [capsazepine co-treated with the compound] results in increased splicing of FLT1 mRNA (PMID 38748041)
- capsazepine inhibits the reaction [the compound results in increased expression of HSPA5 mRNA] (PMID 38748041)
- TRPA1 mRNA promotes the reaction [the compound results in increased expression of MYOG mRNA] (PMID 30074247)
- 4-methylumbelliferone 8-carbaldehyde inhibits the reaction [the compound results in increased expression of PGF mRNA] (PMID 38748041)
- capsazepine inhibits the reaction [the compound results in increased expression of PGF mRNA] (PMID 38748041)
- GSK2656157 inhibits the reaction [the compound results in increased expression of PGF mRNA] (PMID 38748041)
- [the compound results in increased activity of TRPA1 protein] which results in increased uptake of Calcium (PMID 31096838)
- [the compound results in increased activity of TRPV1 protein] which results in increased uptake of Calcium (PMID 31096838)
- [the compound results in increased activity of TRPV2 protein] which results in increased uptake of Calcium (PMID 31096838)
- 4-methylumbelliferone 8-carbaldehyde inhibits the reaction [the compound results in increased expression of VEGFA mRNA] (PMID 38748041)
- capsazepine inhibits the reaction [the compound results in increased expression of VEGFA mRNA] (PMID 38748041)
- GSK2656157 inhibits the reaction [the compound results in increased expression of VEGFA mRNA] (PMID 38748041)

Effects on cell and tissue processes:
- the compound results in increased apoptotic process, in Hep G2 Cells (PMID 30341733)
- [the compound results in increased activity of TRPA1 protein] which results in increased calcium ion import, in HEK293 Cells (PMID 31096838)
- [[the compound results in increased activity of TRPA1 protein] which results in increased calcium ion import] which results in increased uptake of Calcium, in HEK293 Cells (PMID 31096838)
- [the compound results in increased activity of TRPV1 protein] which results in increased calcium ion import, in HEK293 Cells (PMID 31096838)
- [[the compound results in increased activity of TRPV1 protein] which results in increased calcium ion import] which results in increased uptake of Calcium, in HEK293 Cells (PMID 31096838)
- [the compound results in increased activity of TRPV2 protein] which results in increased calcium ion import, in HEK293 Cells (PMID 31096838)
- [[the compound results in increased activity of TRPV2 protein] which results in increased calcium ion import] which results in increased uptake of Calcium, in HEK293 Cells (PMID 31096838)
- [the compound results in decreased cellular response to amyloid-beta] which results in decreased cell death, in Neurons, Cell Line, Tumor (PMID 31104297)
- [[the compound results in decreased cellular response to amyloid-beta] which results in decreased cell death] which results in increased degradation of APP protein, in Neurons, Cell Line, Tumor (PMID 31104297)
- the compound results in decreased cellular metabolic process, in Trophoblasts, Cell Line, Transformed (PMID 38748041)
- the compound results in decreased cellular response to amyloid-beta, in Neurons, Cell Line, Tumor (PMID 31104297)
- the compound results in increased cellular response to DNA damage stimulus, in Hep G2 Cells (PMID 30341733)
- the compound results in increased cellular response to DNA damage stimulus, in Mouth, Cell Line, Tumor (PMID 30341733)
- [the compound affects mitotic cell cycle process] which results in increased G0 to G1 transition, in Trophoblasts, Cell Line, Transformed (PMID 38748041)
- the compound inhibits the reaction [[[gamma-Aminobutyric Acid results in increased positive regulation of GABA-A receptor activity] which results in decreased susceptibility to gamma-Aminobutyric Acid] which results in decreased ligand-gated ion channel signaling pathway], in Hippocampus, Subcellular Fractions (PMID 29588939)
- Staurosporine inhibits the reaction [the compound inhibits the reaction [[[gamma-Aminobutyric Acid results in increased positive regulation of GABA-A receptor activity] which results in decreased susceptibility to gamma-Aminobutyric Acid] which results in decreased ligand-gated ion channel signaling pathway]], in Hippocampus, Subcellular Fractions (PMID 29588939)
- the compound affects mitotic cell cycle process, in Trophoblasts, Cell Line, Transformed (PMID 38748041)
- [the compound affects mitotic cell cycle process] which results in decreased mitotic S phase, in Trophoblasts, Cell Line, Transformed (PMID 38748041)
- the compound results in increased necrotic cell death, in Hep G2 Cells (PMID 30341733)
- 4-(4-chlorophenyl)-3-methylbut-3-en-2-oxime inhibits the reaction [the compound results in increased positive regulation of cytosolic calcium ion concentration], in Satellite Cells, Skeletal Muscle, Cells, Cultured (PMID 30074247)
- the compound results in increased positive regulation of cytosolic calcium ion concentration, in Satellite Cells, Skeletal Muscle, Cells, Cultured (PMID 30074247)
- TRPA1 mRNA promotes the reaction [the compound results in increased positive regulation of cytosolic calcium ion concentration], in Satellite Cells, Skeletal Muscle, Cells, Cultured (PMID 30074247)
- the compound inhibits the reaction [[gamma-Aminobutyric Acid results in increased positive regulation of GABA-A receptor activity] which results in decreased susceptibility to gamma-Aminobutyric Acid], in Hippocampus, Subcellular Fractions (PMID 29588939)
- Staurosporine inhibits the reaction [the compound inhibits the reaction [[gamma-Aminobutyric Acid results in increased positive regulation of GABA-A receptor activity] which results in decreased susceptibility to gamma-Aminobutyric Acid]], in Hippocampus, Subcellular Fractions (PMID 29588939)
- the compound results in increased positive regulation of myoblast fusion, in Satellite Cells, Skeletal Muscle, Cells, Cultured (PMID 30074247)
- the compound results in decreased tube formation, in Trophoblasts, Cell Line, Transformed (PMID 38748041)

Compound: cannabidivarin (MeSH C580853)
